Pathway figure: Microbiota-derived short-chain fatty acids: Implications for cardiovascular and metabolic disease
Paper: Microbiota-derived short-chain fatty acids: Implications for cardiovascular and metabolic disease. Yingdong Lu, et al. Front Cardiovasc Med. 2022;9:900381. PMC9403138, F3
Possible Homo sapiens genes, matched automatically to the figure's text: CCR1, CCR2, CXCR1, CCL2, CX3CR1, NLRP3
Possible Mus musculus genes, matched automatically to the figure's text: Ccr1, Ccr2, Cxcr1, Ccl2, Cx3cr1, Nlrp3

Caption: The anti-inflammation effects by which SCFAs alleviates the development of myocardial infarction. Neutrophils are the first immune cells to infiltrate infracted myocardium and then activated by adhesion and chemokines released from injured endothelial and ROS from injured endothelium after MI. Ly6chi monocytes captured by CCL2 are recruited early to engulf necrotic debris and apoptotic myocardial cells mediated by NF-κB or the NLRP3 pathway in the first phase, and anti-inflammatory Ly6clow monocytes dependent on CX3CR1 occur later to participate in myocardial repair by releasing anti-inflammatory factor. DCs activated by CCR1, CCR2 or CXCR1 present antigen to naïve T cell. Th1 and Th17, two of the CD4+ subsets, enhance IFN-γ, TNFα and IL-17 secretion, whereas Th2 and regulatory T cells reacting to activate IL-10 or TGF-βto increase M2 macrophages polarization and dampen inflammation. In addition, the leak-gut effect of dysbiosis may exacerbate the pro-inflammation effect on MI. The imbalance between inflammatory phagocytosis and anti-inflammatory response would aggravate MI. In MI progression, SCFAs might promote M2 macrophages polarization to suppress inflammatory responses and inhibit macrophages cells secreting the pro-inflammatory factor and avoid aggravation of viable areas of the myocardium. Moreover, SCFAs play an important role in T cells polarization and activation, especially Treg cells which could alleviate the inflammation injury in MI progression. ASC, apoptosis-associated speck-like protein containing CARD; CCR, chemokine (C-C motif) receptor; CXCR3, chemokine C-X3-C-Motif Receptor 1; DC, dendritic cell; NLRP3, nucleotide-binding domain leucine-rich repeat proteins 3.
